References for The Aminoimidazole Amphiphile Channel (AIAC) Family (TC 1.D.142)
============================================================

Zheng, S.P., J.J. Jiang, A. van der Lee, and M. Barboiu. (2020). A Voltage-Responsive Synthetic Cl -Channel Regulated by pH. Angew Chem Int Ed Engl. [Epub: Ahead of Print]